Reaction: 1-deoxy-D-xylulose [side 1] = 1-deoxy-D-xylulose [side 2]
Mass and charge balanced. Transport between compartments.
Compounds:
- 1-deoxy-D-xylulose (MNXM732961; biggM:dxyl), C5H10O4, charge 0, SMILES CC1(O)OCC(O)C1O

The same reaction in each source database:
- BiGG: 1-deoxy-D-xylulose [periplasm] = 1-deoxy-D-xylulose [extracellular]
- BiGG: 1-deoxy-D-xylulose [model boundary] = 1-deoxy-D-xylulose [extracellular]

Names: 1-deoxy-d-xyluose transport; 1-deoxy-D-xylulose Exchange

Source identifiers: BiGG DXYLUDtex, BiGG EX_dxyl_e
MetaNetX MNXR153420
